Relations of Homo sapiens PLEC in Comparative Toxicogenomics Database, through Pathway Commons
Gene-to-gene relations here were derived automatically, often by joining two papers through a shared chemical. They need not mean that one gene acts on the other.

PLEC has its expression controlled by INS [PMID 28628672]; NAT10 [PMID 35877022].
PLEC has its state changed by AQP7 [PMID 11972053, 32406909]; AQP9 [PMID 11972053, 19341753, 32406909]; AS3MT [PMID 28537708, 32406909]; CTSL [PMID 23968587, 32406909]; FLOT1 [PMID 22669515, 25895662]; FLOT2 [PMID 22669515, 25895662]; GSTO1 [PMID 16930657, 32406909]; PNP [PMID 12928150, 19248796, 32406909]; SLCO1B1 [PMID 16479312, 32406909].
PLEC is affected by (+)-catechin [PMID 24763279]; (-)-epigallocatechin 3-gallate [PMID 35701726]; 17beta-estradiol [PMID 14699072, 16705744, 22574217]; 2,3,7,8-tetrachlorodibenzodioxine [PMID 17035482, 22903824]; 3-isobutyl-1-methyl-7H-xanthine [PMID 28628672]; 4,4'-sulfonyldiphenol [PMID 28628672]; Aflatoxin B2 alpha [PMID 30157460]; Arsenic [PMID 19818359, 25304211]; Bisphenol B [PMID 34186270]; FR900359 [PMID 37730182]; N(alpha)-methyl-L-tryptophan [PMID 31054353]; Selenium [PMID 19244175]; acrolein [PMID 32699268]; adefovir pivoxil [PMID 25596134]; all-trans-retinoic acid [PMID 23830798]; alpha-pinene [PMID 32699268]; aristolochic acid A [PMID 33212167]; arsenite(3-) [PMID 32406909]; benzo[a]pyrene [PMID 24464499, 27901495, 32717239]; benzo[a]pyrene diol epoxide I [PMID 19150397, 20018196]; bis(2-chloroethyl) sulfide [PMID 19845377]; bisphenol A [PMID 28628672, 31601247, 32145629, 34186270, 37567409]; bisphenol F [PMID 28628672, 34186270]; butan-1-ol [PMID 29432896]; cadmium atom [PMID 35301059].
PLEC is affected by cadmium dichloride [PMID 25596134]; caffeine [PMID 31195006, 35688186]; cannabidiol [PMID 34122009]; chloroacetaldehyde [PMID 25596134]; cidofovir anhydrous [PMID 25596134]; cisplatin [PMID 25596134, 27392435]; clodronic acid [PMID 25596134]; copper(II) sulfate [PMID 19549813]; coumarin [PMID 35688186]; crocidolite asbestos [PMID 29553831]; cyclosporin A [PMID 25562108, 27989131]; dexamethasone [PMID 28628672]; dicrotophos [PMID 28302478]; dioxygen [PMID 25596134]; disodium selenite [PMID 18175754]; doxorubicin [PMID 29385562, 29803840]; fulvestrant [PMID 31601247]; genistein [PMID 16705744, 22553218]; hexadecanoic acid [PMID 28073184]; hydrogen peroxide [PMID 18951874]; ibuprofen [PMID 18351690]; indometacin [PMID 28628672]; isobutanol [PMID 29432896]; ivermectin [PMID 32959892]; lead(0) [PMID 28903495].
PLEC is affected by nickel sulfate [PMID 18651567]; niclosamide [PMID 36318118]; ozone [PMID 32699268, 35430440]; paracetamol [PMID 21420995, 33387578]; pinostrobin [PMID 37164308]; progesterone [PMID 18037150, 18070364]; quercetin [PMID 14750173, 35688186]; ribonucleotide; silicon dioxide [PMID 25895662]; sodium arsenite [PMID 33939924, 34032870]; tamoxifen [PMID 14699072]; titanium dioxide [PMID 30910687, 34973136]; trichloroethene [PMID 26018768]; triclosan [PMID 34523531]; troglitazone [PMID 19140230]; urethane [PMID 28818685]; valproic acid [PMID 29154799]; volatile organic compound [PMID 32699268]; zoledronic acid [PMID 25596134, 28871336].
PLEC is in a complex with CAPRIN1; G3BP1.